Glyoxylate cycle in Ricinus communis (Castor bean)

Class: Carbohydrate metabolism

Sub-pathway: (S)-malate from isocitrate
Step 1 of 2: Isocitrate lyase, UniProt P15479, EC 4.1.3.1
  D-threo-isocitrate = glyoxylate + succinate [RHEA:13245]
  Cofactors: Mg(2+)
  Location: Glyoxysome
  Function: Involved in storage lipid mobilization during the growth of higher plant seedling.
  Evidence for the pathway: by similarity
Step 2 of 2: Malate synthase, glyoxysomal, UniProt P17815, EC 2.3.3.9
  glyoxylate + acetyl-CoA + H2O = (S)-malate + CoA + H(+) [RHEA:18181]
  Cofactors: Mg(2+)
  Location: Glyoxysome
